Betanin (cpd05447) in ModelSEED biochemistry

formula C24H25N2O13, charge -1, mass 548.0; SMILES O=C([O-])C1=CC(=CC=[N+]2c3cc(O)c(O[C@@H]4O[C@H](CO)[C@@H](O)[C@H](O)[C@H]4O)cc3C[C@H]2C(=O)[O-])C[C@@H](C(=O)[O-])[NH2+]1; InChIKey DHHFDKNIEVKVKS-FMOSSLLZSA-M

Synonyms: Beetroot Red; E162; betanidin 5-O-beta-glucoside

KEGG C08540; MetaCyc CPD-8654

Formed in:
- UDP-glucose + Betanidin => UDP + H+ + Betanin (rxn14075, EC 2.4.1.-)
- H+ + Betalamic acid + cyclo-Dopa 5-O-glucoside <=> H2O + Betanin (rxn15804)
- Betanidin + UDP-GLUCOSE => UDP + H+ + Betanin (rxn24956, EC 2.4.1.-)
Consumed in:
- UDPglucuronate + Betanin <=> UDP + H+ + Amaranthin (rxn13970, EC 2.4.1.-)
- Betanin + 1-Feruloyl-D-glucose <=> D-Glucose + Lampranthin II (rxn14211, EC 2.3.1.-)
- Betanin + 1-Feruloyl-D-glucose <=> beta-D-Glucose + Lampranthin II (rxn15806, EC 2.3.1.-)
- Betanin + 1-Feruloyl-D-glucose <=> Lampranthin II + alpha-D-Glucose (rxn15807, EC 2.3.1.-)
- Betanin + 1-O-coumaroyl-beta-D-glucose <=> D-Glucose + lampranthin I (rxn42939)
- Betanin + 1-Feruloyl-D-glucose <=> D-Glucose + lampranthin II (rxn46017)